7,2'-dihydroxy-4'-methoxy-isoflavanol-quinonemethide-intermediate-1 (cpd28768) in ModelSEED biochemistry

formula C16H17O5, charge 0, mass 289.307

Formed in:
- H+ + DMI <=> 7,2'-dihydroxy-4'-methoxy-isoflavanol-quinonemethide-intermediate-1 (rxn28291)
Consumed in:
- 7,2'-dihydroxy-4'-methoxy-isoflavanol-quinonemethide-intermediate-1 <=> 7,2'-dihydroxy-4'-methoxy-isoflavanol-quinonemethide-intermediate-2 (rxn28292)